Organism: Escherichia coli K-12 MG1655
Location: Cell inner membrane; Multi-pass membrane protein
General function: Involved in transmembrane transport
Specific function: Functions only as an uptake system for Fe(2+) ion acquisition

Metabolites:
Iron

Gene Ontology:
Component: cell part; membrane
Process: establishment of localization; transmembrane transport; transport

References:
PMID 9278503, PMID 16738553, PMID 8905232

Protein: Putative ferrous iron permease efeU (efeU, b4490, UniProt P75901); also called Putative Fe(2+) ion permease efeU